Organism: Mus musculus
Assembly: Homotetramer

Components:
1. Matn3 (Matrilin-3, UniProt O35701), 4 copies

Evidence: biological system reconstruction evidence based on inference from background scientific knowledge used in manual assertion (ECO:0005547)
References: PMID 15075323, PMID 10367731, PMID 29310791, PMID 10660556, PMID 9651330

Complex: Matrilin-3 complex
Complex Portal accession: CPX-4501
Also called: Matrilin-3 homotetramer

A skeletal extracellular matrix complex that mediates interactions between major components of the extracellular matrix such as collagens and proteoglycans and contributes to their fibrillar network.

Properties: The structure of all matrilins is conserved: one or two von Willebrand factor A-like domains are interspersed by a variable number of epidermal growth factor-like calcium-binding domains and a small, C-terminal coiled-coil alpha-helical domain that facilitates oligomerisation. Matrilin-3 is the only family member with a single von Willebrand factor A-like domain. Matrilin-3 mainly assembles as tetramers but may also form dimers and trimers. It also combines with Matrilin-1 forming heterotrimers, -tetramers and -oligomers (CPX-4504).

Gene Ontology: matrilin complex (GO:0120216); calcium ion binding (GO:0005509); extracellular matrix structural constituent (GO:0005201); extracellular matrix organization (GO:0030198); extracellular matrix (GO:0031012)